Endothelial cells (blood brain barrier)
Organism: Homo sapiens
Source: PanglaoDB, cell type

Members (17):
ABCG2, ALCAM, B2RUI1, FOXF2, FOXL2, FOXQ1, GFAP, GPR37L1, LEF1, PPARD, SLC13A4, SLC19A1, SLC23A2, SLC38A3, TNFRSF19, TNFRSF21, ZIC3